# Deoxyinosine
KEGG compound C05512
Also called: 2'-Deoxyinosine

## Properties
- Formula: C10H12N4O4
- Exact mass: 252.0859
- Mol weight: 252.23

## Reactions
- Deoxyadenosine + H2O <=> Deoxyinosine + Ammonia (R02556, EC 3.5.4.4)
- Deoxyinosine + Orthophosphate <=> Hypoxanthine + 2-Deoxy-D-ribose 1-phosphate (R02748, EC 2.4.2.1, 2.4.2.4)
- 2'-Deoxyinosine 5'-phosphate + H2O <=> Deoxyinosine + Orthophosphate (R12958, EC 3.1.3.5, 3.1.3.89)

## Pathways
- Purine metabolism (map00230)
- Metabolic pathways (map01100)
- Nucleotide metabolism (map01232)
- ABC transporters (map02010)

## Cross-references
- CAS: 890-38-0
- PubChem: 7859
- ChEBI: 28997
- PDB-CCD: 2ND[PDBj]
- J-GLOBAL: J128.131C
